Automatic matches of the figure's words to Homo sapiens gene names (unchecked): PDHA2, DLAT, DLD, PDHX, PDHB, PDHA1

Caption: Metabolic pathways related to de novo lipogenesis. A liver cell is shown, with VLDL secretory pathway and fructose uptake; otherwise, the pathways also apply in adipocytes. Circled minus sign, inhibitory action. ACC, acetyl-CoA carboxylase; CF'T-1, carnitine palmitoyl transferase 1; CL, ATP:citrate lyase; FAS, fatty acid synthetase; OAA, oxaloacetate; P, phosphate; PDH, pyruvate dehydrogenase; TCAC, tricarboxylic acid cycle. Reproduced from () with permission.
Paper: Sucrose, High-Fructose Corn Syrup, and Fructose, Their Metabolism and Potential Health Effects: What Do We Really Know?. James M. Rippe, et al. Adv Nutr. 2013 Mar;4(2):236-245. PMC3649104, F6
Pathway figure: Metabolic pathways related to de novo lipogenesis
